CDH17
Organism: Homo sapiens
Identifier: Q12864
Protein name: Cadherin-17

Regulation collected from pathway and interaction resources:
- Signalling regulators without a cited paper, each activates CDH17: BARX2 [Wang]
- Signalling regulators without a cited paper, each inhibits CDH17: SNAI1 [Wang]
- CDX2 (Homeobox protein CDX-2) induces transcription of CDH17 [ARACNe-GTEx, DoRothEA-A, ExTRI, GEREDB, HOCOMOCO, JASPAR, KEGG, NTNU.Curated, SIGNOR, TFe, TRRUST, DoRothEA confidence A; PMID 12404231, 15732140, 16616718, 20568120]
- HNF1A (Hepatocyte nuclear factor 1-alpha) induces transcription of CDH17 [ARACNe-GTEx, DoRothEA-A, ExTRI, HOCOMOCO, JASPAR, NTNU.Curated, SIGNOR, TRRUST, DoRothEA confidence A; PMID 20568120]
- Small molecules without a cited paper, each acts on CDH17: 5743 [CancerDrugsDB]

Intercellular roles and location: adhesion, cell adhesion, cell surface, extracellular, intracellular, plasma membrane, plasma membrane transmembrane, receptor, transmembrane, transmembrane predicted